L-isoleucine biosynthesis in Parafrankia sp. (strain EAN1pec)

Class: Amino-acid biosynthesis

Sub-pathway: L-isoleucine from 2-oxobutanoate
Step 2 of 4: Ketol-acid reductoisomerase (NADP(+)), gene ilvC (Franean1_1092), UniProt A8L548, EC 1.1.1.86
  (2R)-2,3-dihydroxy-3-methylbutanoate + NADP(+) = (2S)-2-acetolactate + NADPH + H(+) [RHEA:22068]
  (2R,3R)-2,3-dihydroxy-3-methylpentanoate + NADP(+) = (S)-2-ethyl-2-hydroxy-3-oxobutanoate + NADPH + H(+) [RHEA:13493]
  Cofactors: Mg(2+)
  Evidence for the pathway: by sequence model
Step 3 of 4: Dihydroxy-acid dehydratase, gene ilvD (Franean1_7305), UniProt A8L8S7, EC 4.2.1.9
  (2R)-2,3-dihydroxy-3-methylbutanoate => 3-methyl-2-oxobutanoate + H2O [RHEA:24809]
  (2R,3R)-2,3-dihydroxy-3-methylpentanoate => (S)-3-methyl-2-oxopentanoate + H2O [RHEA:27694]
  Cofactors: [2Fe-2S] cluster, Mg(2+)
  Function: Functions in the biosynthesis of branched-chain amino acids. Catalyzes the dehydration of (2R,3R)-2,3-dihydroxy-3-methylpentanoate (2,3-dihydroxy-3-methylvalerate) into 2-oxo-3-methylpentanoate (2-oxo-3-methylvalerate) and of (2R)-2,3-dihydroxy-3-methylbutanoate (2,3-dihydroxyisovalerate) into 2-oxo-3-methylbutanoate (2-oxoisovalerate), the penultimate precursor to L-isoleucine and L-valine, respectively.
  Evidence for the pathway: by sequence model
